Kinetic measurements of one enzymatic reaction
Secale cereale: glycerate kinase (EC 2.7.1.31). Source: Glycerate kinase from leaves of C3 plants (PMID 6307152).
  - forward direction; tissue leaf; cofactor Mg2+; rate law Michaelis-Menten; pH 8, 30 °C; concentration(L-Glycerate) 0.004 M, concentration(Mg2+) 0.01 M, concentration(ATP) 0.005 M, Vmax 0.239 katal g^-1, Km(L-Glycerate) 0.00159 M

Reaction: ATP + L-Glycerate <-> ADP + 3-Phospho-L-glycerate (SABIO-RK)